Pathway figure: Non-apoptotic role of caspases in dendritic arborization neuron remodelling
Paper: More alive than dead: non-apoptotic roles for caspases in neuronal development, plasticity and disease. Amrita Mukherjee, et al. Cell Death Differ. 2017 Aug;24(8):1411-1421. PMC5520460, F1
Automatic matches of the figure's words to Drosophila melanogaster gene names (unchecked): Buffy, ca, Dcp-1, DCP1, Drice, Diap1, Dronc, Dark

Caption: Non-apoptotic role of caspases in dendritic arborization neuron remodelling. (a) Overview of Drosophila white pre-pupae (grey) with abdominal dendritic arborization (da) sensory neurons in superficial position on dorsal body wall aspect (green). (b) Da sensory neurons undergo remodelling during early metamorphosis. Pruning starts with initial thinning of branches, followed by severing at 6 h after puparium formation (APF), and is completed with the clearance fragments of the severed branches by 18 h APF. (c) The apoptotic machinery involved in the pruning of da neurons includes Dark (dApaf1), the fly caspaseDronc, DIAP1 and its regulator UbcD1. The question marks represent the current unknowns in the pathway. Ca2+, calcium ions; IBP, IAP-binding motif proteins; IK2, IκB kinase
